Reactions and enzymes of one metabolic pathway
1. NH3 + H2O + acceptor = hydroxylamine + reduced acceptor
   enzyme: hydroxylamine reductase (EC 1.7.99.1) [Escherichia coli K-12 hcp]
   note: natural substrates, generic
   ids: KEGG R00284; MetaCyc HYDROXYLAMINE-REDUCTASE-RXN; BRENDA BR36980
2. 4 reduced ferredoxin + 8 H+ + N2 + 16 ATP + 16 H2O = 4 oxidized ferredoxin + H2 + 2 NH3 + 16 ADP + 16 phosphate
   enzyme: nitrogenase (EC 1.18.6.1); vanadium-dependent nitrogenase (EC 1.18.6.2); nitrogenase (flavodoxin) (EC 1.19.6.1)
   note: multi-step reaction (see R00002+R00067+R00153+R02802+R04782); natural substrates, multi-step reaction, generic, protein
   ids: KEGG R05185; MetaCyc NITROGENASE-RXN,RXN-19345; BRENDA BR40514
3. ammonia + AH2 + O2 = NH2OH + A + H2O
   enzyme: ammonia monooxygenase (EC 1.14.99.39)
   note: natural substrates, generic
   ids: MetaCyc AMONITRO-RXN; BRENDA BR49216,BS402419
4. hydroxylamine + H2O + 4 ferricytochrome c = nitrite + 4 ferrocytochrome c + 5 H+
   enzyme: nitrite reductase (cytochrome; ammonia-forming) (EC 1.7.2.2) [Escherichia coli K-12 nrfA]; hydroxylamine dehydrogenase (EC 1.7.2.6); hydroxylamine reductase (EC 1.7.99.1) [Escherichia coli K-12 hcp]
   note: natural substrates, protein
   ids: BRENDA BR50247
5. NH3 + 2 H2O + 3 oxidized ferredoxin = nitrite + 3 reduced ferredoxin + 7 H+
   enzyme: ferredoxin-nitrite reductase (EC 1.7.7.1) [Arabidopsis thaliana NIR1]; assimilatory sulfite reductase (ferredoxin) (EC 1.8.7.1) [Arabidopsis thaliana SIR]; no enzyme assigned
   note: natural substrates
   ids: KEGG R00790; MetaCyc FERREDOXIN--NITRITE-REDUCTASE-RXN; SABIO-RK 1137; BRENDA BR36987
6. nitrite + H2O + oxidized ferredoxin = nitrate + reduced ferredoxin + 2 H+
   enzyme: ferredoxin-nitrate reductase (EC 1.7.7.2)
   note: natural substrates, generic, protein
   ids: KEGG R00791; MetaCyc 1.7.7.2-RXN; BRENDA BR40549
Gene names in square brackets are Swiss-Prot proteins with that EC number.

Pathway: nitrate assimilation (BRENDA pathway; reactions matched in BKMS-react)